A) Chemical structures of acarbose and validamycin A, B) proposed biosynthetic pathway to validamycin A and functions of ValC/VldC reported by Suh.[] VldH was proposed to be a phosphomutase
ValC, a New Type of C7-Cyclitol Kinase Involved in the Biosynthesis of the Antifungal Agent Validamycin A. Kazuyuki Minagawa, et al. Chembiochem. ;8(6):632-641. PMC3136165, S1
